# divIVA

Organism: Bacillus subtilis 168
Source: DBTBS 4.1

Genes
Genes Synonyms Direction Genome position Function COG ID
divIVA ylmJ + 1612521..1613015 COG3599D

Operon evidence: Genome analysis
Reference:

Promoters

Binding factor Regulation Location Absolute position Binding seq.(cis-element) Experimental evidence
Spo0A Negative ND ND ND Molle V, et al. (2003): GS CH

Terminator

Terminator sequence Absolute position Position from stop codon Free energy [kcal/mol] Downstream of
TACCGCGAGATAAGCTTTCTCGTCCCTTATGGGATGAGAGGGCTTTTTTTATTTTCTG
             >>>>>>>>>>>>>    <<<<<<<<<<<<<
1613288..1613317
273..302
-23.3
divIVA
